V-type proton ATPase subunit B, kidney isoform (gene ATP6V1B1, UniProt P31407, BMDBP00751)

Organism: Bos taurus
Type: enzyme
General function: Energy production and conversion
Specific function: Non-catalytic subunit of the peripheral V1 complex of vacuolar ATPase. V-ATPase is responsible for acidifying a variety of intracellular compartments in eukaryotic cells.

Associated metabolites
Hydrogen